Organism: Homo sapiens

Regulation collected from pathway and interaction resources:
- AR (Androgen receptor) regulates transcription of [this gene product] [HTRIdb; PMID 20610535]
- hsa-miR-138-5p targets the mRNA of [this gene product] [miRTarBase; PMID 32884956]
- Binding partners, no direction known: CFTR [HINT, IntAct; PMID 26618866, 35156780]

Intercellular roles and location: intracellular, transmembrane

Target: TMEM40
Identifier: Q8WWA1
Protein name: Transmembrane protein 40